Relations of Homo sapiens BPIFA3 in Comparative Toxicogenomics Database, through Pathway Commons

BPIFA3 is affected by benzo[a]pyrene [PMID 27901495]; cadmium atom [PMID 35301059].